Variant: NR5A1 mutation
KEGG variant 2516v1, Homo sapiens
Type: Loss of function
Gene: NR5A1  steroidogenic factor 1

## Variations
- mutations; OmimVar: 184757

## Networks
- CRH-ACTH-cortisol signaling (nt06310)

## Diseases
- Adrenal insufficiency, NR5A1 related (H02316)

## References
- Biason-Lauber A and Schoenle EJ. Apparently normal ovarian differentiation in a prepubertal girl with transcriptionally inactive steroidogenic factor 1 (NR5A1/SF-1) and adrenocortical insufficiency. Am J Hum Genet 67:1563-8 (2000) doi:10.1086/316893
- Achermann JC et al. A mutation in the gene encoding steroidogenic factor-1 causes XY sex reversal and adrenal failure in humans. Nat Genet 22:125-6 (1999) doi:10.1038/9629
- Achermann JC et al. Gonadal determination and adrenal development are regulated by the orphan nuclear receptor steroidogenic factor-1, in a dose-dependent manner. J Clin Endocrinol Metab 87:1829-33 (2002) doi:10.1210/jcem.87.4.8376
